Relations of Homo sapiens SUCLG2 in Comparative Toxicogenomics Database, through Pathway Commons
This database curates links between chemicals and genes. Its gene-to-gene pairs are inferred by rule, often only because both genes are linked to the same chemical, so the cited papers may not show a direct effect.

SUCLG2 has its expression controlled by NOG [PMID 27188386].
SUCLG2 has its state changed by AQP7 [PMID 11972053, 32406909]; AQP9 [PMID 11972053, 19341753, 32406909]; AS3MT [PMID 28537708, 32406909]; CTSL [PMID 23968587, 32406909]; GSTO1 [PMID 16930657, 32406909]; PNP [PMID 12928150, 19248796, 32406909]; SLCO1B1 [PMID 16479312, 32406909].
SUCLG2 is affected by 4,4'-sulfonyldiphenol [PMID 34186270]; 5-methyl-4-oxido-2-pyrazin-4-iumcarboxylic acid [PMID 25352640]; Arsenic Trioxide [PMID 25419056, 29633893]; Bisphenol B [PMID 34186270]; acrolein [PMID 32699268]; acrylamide [PMID 32763439]; aflatoxin B1 [PMID 20106945, 27153756]; alpha-pinene [PMID 32699268]; aristolochic acid A [PMID 33212167]; arsenite(3-) [PMID 32406909]; atrazine [PMID 22378314, 22982499]; benzo[a]pyrene [PMID 21632981]; benzo[a]pyrene diol epoxide I [PMID 19150397]; bisphenol A [PMID 30903817, 37567409]; bisphenol F [PMID 34186270]; cadmium atom [PMID 35301059]; cadmium dichloride [PMID 24527689]; cobalt dichloride [PMID 19376846]; cyclosporin A [PMID 20106945]; dexamethasone [PMID 21356098, 25047013]; dorsomorphin [PMID 27188386]; doxorubicin [PMID 26873546, 29803840]; ethyl methanesulfonate [PMID 23649840]; formaldehyde [PMID 23649840]; ivermectin [PMID 32959892].
SUCLG2 is affected by methyl methanesulfonate [PMID 23649840, 26011545]; ozone [PMID 32699268]; paracetamol [PMID 25704631, 29067470, 33387578]; phenethyl isothiocyanate; phenylmercury acetate [PMID 26272509, 27188386]; quercetin [PMID 21632981]; sunitinib [PMID 31533062]; temozolomide [PMID 31758290]; urethane [PMID 28818685]; valproic acid [PMID 23179753, 24935251, 25192806, 25979313, 26272509, 27188386 and 2 more]; volatile organic compound [PMID 32699268].
SUCLG2 is in a complex with G3BP1.